9,10-phenanthrenequinone
Oryctolagus cuniculus, Comparative Toxicogenomics Database, MeSH C005399

Interactions in context:
- DHRS11 protein results in increased reduction of 9,10-phenanthrenequinone (PMID 30926317)
